Organism: Homo sapiens
Source: TRRUST v2
Content: regulatory links found by sentence-based text mining and checked by hand

Activated targets (1):
- CDKN1A (cyclin dependent kinase inhibitor 1A): PMID 19934318

Transcription factor: EBF3 (EBF transcription factor 3)
